ING3 (inhibitor of growth family, member 3)
Signalling relations curated in SPIKE. Organism: Homo sapiens.

Member of: NuA4 (complex)
Interacts with: ACTL6A (Y2H) [PMID 17145710]; MRGBP (Y2H) [PMID 17145710]; H3K4-met (CHIP) [PMID 18682256]; RUVBL2 (Y2H) [PMID 17145710]; VPS72 (Y2H) [PMID 17145710]